# CD70
Organism: Homo sapiens
Protein name: CD70 antigen

Receptors in cell-cell communication lists:
1. CD27 (CD27 antigen): listed by Baccin 2019 (via LIANA), CellChatDB (via LIANA), CellChatDB v2, CellPhoneDB (via LIANA), CellPhoneDB v5, CellTalkDB, Cellinker (via LIANA), ConnectomeDB2025, Guide to Pharmacology (via LIANA), HPMR (via LIANA), ICELLNET (via LIANA), ICELLNET v2, Kirouac 2010 (via LIANA), LIANA consensus, LRdb, NicheNet v1, NicheNet v2, OmniPath ligrecextra, Pavlicev 2017, Qiao 2014, Ramilowski 2015, connectomeDB2020, iTALK; CD70 signalling; secreted signaling; KEGG: hsa04060; ligand-receptor; Checkpoint: TNF; plasma membrane; secreted ligand; literature supported; stimulation; checkpoint; PMID 26697006, 8120384, 8186199, 8580829, 15723067, 7479974, 9862673, 9767422, 21917027, 33961781, 34419446, 12324477
2. TNFRSF13B (Tumor necrosis factor receptor superfamily member 13B): listed by CellPhoneDB (via LIANA), CellTalkDB, LIANA consensus; PMID 32103204
3. TNFRSF17 (Tumor necrosis factor receptor superfamily member 17): listed by CellPhoneDB (via LIANA), CellTalkDB, LIANA consensus; PMID 32103204
4. GPRC5B (G protein-coupled receptor family C group 5 member B): listed by CellPhoneDB (via LIANA)